Enzyme class EC 2.7.99.-: Transferases > Transferring phosphorus-containing groups > Other protein kinases

Members:

- EC 2.7.99.1: triphosphate--protein phosphotransferase. triphosphate + [microsomal-membrane protein] = diphosphate + [microsomal-membrane protein] phosphate
